Sodium/hydrogen exchanger 8 (gene SLC9A8, UniProt Q9Y2E8, HMDBP03066, locus 20q13.13); also called NHE-8, Na(+)/H(+) exchanger 8, Solute carrier family 9 member 8

Organism: Homo sapiens
Location: Golgi apparatus membrane; Multi-pass membrane protein
General function: Involved in solute:hydrogen antiporter activity
Specific function: Involved in pH regulation to eliminate acids generated by active metabolism or to counter adverse environmental conditions. Major proton extruding system driven by the inward sodium ion chemical gradient. Plays an important role in signal transduction
Domains: Na_H_Exchanger (PF00999)

Associated metabolites
Sodium

Gene Ontology
Component: integral to membrane; intrinsic to membrane; membrane part; cell part
Function: hydrogen ion transmembrane transporter activity; solute:hydrogen antiporter activity; solute:cation antiporter activity; sodium:hydrogen antiporter activity; monovalent cation:hydrogen antiporter activity; monovalent inorganic cation transmembrane transporter activity; inorganic cation transmembrane transporter activity; cation transmembrane transporter activity; substrate-specific transmembrane transporter activity; transporter activity; ion transmembrane transporter activity; transmembrane transporter activity
Process: ion homeostasis; transmembrane transport; monovalent inorganic cation transport; biological regulation; sodium ion transport; chemical homeostasis; establishment of localization; transport; homeostatic process; cation transport; ion transport; regulation of biological quality; cation homeostasis; monovalent inorganic cation homeostasis; regulation of ph

References
PMID 14702039, PMID 15489334, PMID 17081983, PMID 11780052, PMID 12168954, PMID 17974005, PMID 10231032, PMID 15522866